Pathway figure: Proposed mechanisms of antipsychotic-induced metabolic side effects
Paper: Mechanistic/mammalian target of rapamycin and side effects of antipsychotics: insights into mechanisms and implications for therapy. Chuanjun Zhuo, et al. Transl Psychiatry. 2022;12:13. PMC8748807, F1
Automatic matches of the figure's words to Homo sapiens gene names (unchecked): HTL, SLC7A5, CRTC1, MTOR, RPTOR, EIF4EBP1, TAS2R63P, RPS6KB1, ETV3

Caption: Antipsychotic drugs (e.g., olanzapine) increase plasma levels of l-glutamine (Gln) and l-leucine (Leu), two validated activators of the mTOR pathway. Gln and Leu are transported into hepatocytes by amino acid transporter solute carrier (SLC) SLC38A2 and SLC7A5, respectively. High levels of Gln and Leu cause a pseudo-fasted state, and activate the hepatic mTOR pathway. Activation of mTORC1 disturbs lipid and glucose metabolism, leading to upregulated lipid synthesis, accumulation of triglycerides, storage of nutrients, hyperlipidemia, glucose intolerance, weight gain, MetS, and other metabolic side effects. 4EBP1 eukaryotic initiation factor 4E-binding protein 1, Gln l-glutamine, Leu l-Leucine, mTORC1 the mammalian target of rapamycin complex 1, MetS metabolic syndrome, pS6 ribosomal protein S6, p70s6K/S6K1 p70S6 kinase, SLC38A2 solute carrier 38A2, SLC7A5 solute carrier 7A5.
